Reaction: 2 NADH + IdB 1027 + 3 H(+) = (-)-epicatechin + 2 NAD(+)
Mass and charge balanced.

The same reaction in each source database:
- ModelSEED: 2 NAD + (-)-Epicatechin = 2 NADH + 2 H+ + IdB 1027

Names: anthocyanidin reductase; 1.3.1.77-RXN.c.metaexp.CPD-591_CPD-7630_NAD_NADH; AtANR; MtANR; flavan-3-ol:NAD(P)+ oxidoreductase; anthocyanidin reductase [(2R,3R)-flavan-3-ol-forming]
EC numbers: 1.3.1.77 (anthocyanidin reductase [(2R,3R)-flavan-3-ol-forming])
Source identifiers: ModelSEED rxn35650
MetaNetX MNXR181019
